Caption: KEGG pathway-based amino acid biosynthesis in Lactobacillus isolated from Chinese sauerkraut. Red lines with bars indicate a potential missing reaction. Dotted arrows indicate a multi-step reaction. The first multi-step reaction is catalyzed by a series of his enzymes including hisA, hisB, hisC, hisD, hisE, hisF, hisG, hisI and hisZ. The second multi-step reaction is catalyzed by lysC, asd, thrB1 and thrC. The third multi-step reaction is catalyzed by garK, gpmA, serA and serC. Enzymes cysE and cysK participate in the fourth reaction. The fifth reaction is catalyzed by lysC, asd, metA, metB, metC and mmuM. Numerous enzymes (lysA, lysC, asd, dapA, dapB, dapE, dapF, dapG, dapH and mtnE) are involved in the sixth reaction. Enzymes aroA, aroB, aroC, aroD, aroE, aroK and EC:2.5.1.19 participate in the seventh reaction. Enzymes trpA, trpB, trpC, trpD, trpE, trpF and trpG participate in the eighth reaction. Enzymes EC:5.4.99.5, tyrA2 and hisC participate in the ninth reaction, and the tenth reaction is catalyzed by the three enzymes (carA, caiB and pyrB)
Paper: Lactic Acid Bacteria in Chinese Sauerkraut: Its Isolation and In Vitro Probiotic Properties. Ming-Yang Han, et al. Foods. 2025 Aug;14(15). PMC12346754, F4
Pathway figure: KEGG pathway-based amino acid biosynthesis in Lactobacillus isolated from Chinese sauerkraut
